Pathway: N-acetylmuramate degradation
Organism: Clostridium botulinum (strain ATCC 19397 / Type A)

Class: Amino-sugar metabolism

Member: N-acetylmuramic acid 6-phosphate etherase, gene murQ (CLB_1371), UniProt A7FTM1, EC 4.2.1.126
  N-acetyl-D-muramate 6-phosphate + H2O = N-acetyl-D-glucosamine 6-phosphate + (R)-lactate [RHEA:26410]
  Evidence for the pathway: by sequence model
